Curated chemical-gene interactions, Comparative Toxicogenomics Database (part 8 of 110)
Organism: Homo sapiens

- [NOG protein co-treated with Valproic Acid co-treated with the compound co-treated with 4-(5-benzo(1,3)dioxol-5-yl-4-pyridin-2-yl-1H-imidazol-2-yl)benzamide] results in increased expression of ATG3 mRNA (PMID 27188386)
- [NOG protein co-treated with Valproic Acid co-treated with the compound co-treated with 4-(5-benzo(1,3)dioxol-5-yl-4-pyridin-2-yl-1H-imidazol-2-yl)benzamide] results in increased expression of ATG4A mRNA (PMID 27188386)
- [NOG protein co-treated with entinostat co-treated with the compound co-treated with 4-(5-benzo(1,3)dioxol-5-yl-4-pyridin-2-yl-1H-imidazol-2-yl)benzamide] results in decreased expression of ATL1 mRNA (PMID 27188386)
- [NOG protein co-treated with trichostatin A co-treated with the compound co-treated with 4-(5-benzo(1,3)dioxol-5-yl-4-pyridin-2-yl-1H-imidazol-2-yl)benzamide] results in decreased expression of ATL1 mRNA (PMID 27188386)
- [NOG protein co-treated with mercuric bromide co-treated with the compound co-treated with 4-(5-benzo(1,3)dioxol-5-yl-4-pyridin-2-yl-1H-imidazol-2-yl)benzamide] results in decreased expression of ATL3 mRNA (PMID 27188386)
- [NOG protein co-treated with p-Chloromercuribenzoic Acid co-treated with the compound co-treated with 4-(5-benzo(1,3)dioxol-5-yl-4-pyridin-2-yl-1H-imidazol-2-yl)benzamide] results in decreased expression of ATL3 mRNA (PMID 27188386)
- [NOG protein co-treated with Phenylmercuric Acetate co-treated with the compound co-treated with 4-(5-benzo(1,3)dioxol-5-yl-4-pyridin-2-yl-1H-imidazol-2-yl)benzamide] results in decreased expression of ATL3 mRNA (PMID 27188386)
- [NOG protein co-treated with Valproic Acid co-treated with the compound co-treated with 4-(5-benzo(1,3)dioxol-5-yl-4-pyridin-2-yl-1H-imidazol-2-yl)benzamide] results in decreased expression of ATL3 mRNA (PMID 27188386)
- Acetylcysteine inhibits the reaction [the compound results in increased phosphorylation of ATM protein] (PMID 23274516)
- Caffeine inhibits the reaction [the compound results in increased phosphorylation of ATM protein] (PMID 23274516)
- [NOG protein co-treated with Valproic Acid co-treated with the compound co-treated with 4-(5-benzo(1,3)dioxol-5-yl-4-pyridin-2-yl-1H-imidazol-2-yl)benzamide] results in decreased expression of ATOH7 mRNA (PMID 27188386)
- [NOG protein co-treated with Vorinostat co-treated with the compound co-treated with 4-(5-benzo(1,3)dioxol-5-yl-4-pyridin-2-yl-1H-imidazol-2-yl)benzamide] results in increased expression of ATOH7 mRNA (PMID 27188386)
- [NOG protein co-treated with entinostat co-treated with the compound co-treated with 4-(5-benzo(1,3)dioxol-5-yl-4-pyridin-2-yl-1H-imidazol-2-yl)benzamide] results in decreased expression of ATOSB mRNA (PMID 27188386)
- [NOG protein co-treated with trichostatin A co-treated with the compound co-treated with 4-(5-benzo(1,3)dioxol-5-yl-4-pyridin-2-yl-1H-imidazol-2-yl)benzamide] results in decreased expression of ATOSB mRNA (PMID 27188386)
- [NOG protein co-treated with Valproic Acid co-treated with the compound co-treated with 4-(5-benzo(1,3)dioxol-5-yl-4-pyridin-2-yl-1H-imidazol-2-yl)benzamide] results in decreased expression of ATOSB mRNA (PMID 27188386)
- [NOG protein co-treated with Valproic Acid co-treated with the compound co-treated with 4-(5-benzo(1,3)dioxol-5-yl-4-pyridin-2-yl-1H-imidazol-2-yl)benzamide] results in increased expression of ATP10B mRNA (PMID 27188386)
- [NOG protein co-treated with mercuric bromide co-treated with the compound co-treated with 4-(5-benzo(1,3)dioxol-5-yl-4-pyridin-2-yl-1H-imidazol-2-yl)benzamide] results in increased expression of ATP10D mRNA (PMID 27188386)
- [NOG protein co-treated with Phenylmercuric Acetate co-treated with the compound co-treated with 4-(5-benzo(1,3)dioxol-5-yl-4-pyridin-2-yl-1H-imidazol-2-yl)benzamide] results in increased expression of ATP10D mRNA (PMID 27188386)
- [NOG protein co-treated with Valproic Acid co-treated with the compound co-treated with 4-(5-benzo(1,3)dioxol-5-yl-4-pyridin-2-yl-1H-imidazol-2-yl)benzamide] results in increased expression of ATP10D mRNA (PMID 27188386)
- [NOG protein co-treated with Phenylmercuric Acetate co-treated with the compound co-treated with 4-(5-benzo(1,3)dioxol-5-yl-4-pyridin-2-yl-1H-imidazol-2-yl)benzamide] results in increased expression of ATP11B mRNA (PMID 27188386)
- [NOG protein co-treated with Valproic Acid co-treated with the compound co-treated with 4-(5-benzo(1,3)dioxol-5-yl-4-pyridin-2-yl-1H-imidazol-2-yl)benzamide] results in increased expression of ATP11B mRNA (PMID 27188386)
- [NOG protein co-treated with Panobinostat co-treated with the compound co-treated with 4-(5-benzo(1,3)dioxol-5-yl-4-pyridin-2-yl-1H-imidazol-2-yl)benzamide] results in increased expression of ATP13A4 mRNA (PMID 27188386)
- [NOG protein co-treated with Phenylmercuric Acetate co-treated with the compound co-treated with 4-(5-benzo(1,3)dioxol-5-yl-4-pyridin-2-yl-1H-imidazol-2-yl)benzamide] results in increased expression of ATP1A1 mRNA (PMID 27188386)
- [NOG protein co-treated with trichostatin A co-treated with the compound co-treated with 4-(5-benzo(1,3)dioxol-5-yl-4-pyridin-2-yl-1H-imidazol-2-yl)benzamide] results in increased expression of ATP1A2 mRNA (PMID 27188386)
- [NOG protein co-treated with Phenylmercuric Acetate co-treated with the compound co-treated with 4-(5-benzo(1,3)dioxol-5-yl-4-pyridin-2-yl-1H-imidazol-2-yl)benzamide] results in increased expression of ATP1B1 mRNA (PMID 27188386)
- [NOG protein co-treated with entinostat co-treated with the compound co-treated with 4-(5-benzo(1,3)dioxol-5-yl-4-pyridin-2-yl-1H-imidazol-2-yl)benzamide] results in increased expression of ATP1B2 mRNA (PMID 27188386)
- [NOG protein co-treated with Valproic Acid co-treated with the compound co-treated with 4-(5-benzo(1,3)dioxol-5-yl-4-pyridin-2-yl-1H-imidazol-2-yl)benzamide] results in increased expression of ATP1B3 mRNA (PMID 27188386)
- [NOG protein co-treated with entinostat co-treated with the compound co-treated with 4-(5-benzo(1,3)dioxol-5-yl-4-pyridin-2-yl-1H-imidazol-2-yl)benzamide] results in increased expression of ATP23 mRNA (PMID 27188386)
- [NOG protein co-treated with Panobinostat co-treated with the compound co-treated with 4-(5-benzo(1,3)dioxol-5-yl-4-pyridin-2-yl-1H-imidazol-2-yl)benzamide] results in increased expression of ATP23 mRNA (PMID 27188386)
- [NOG protein co-treated with trichostatin A co-treated with the compound co-treated with 4-(5-benzo(1,3)dioxol-5-yl-4-pyridin-2-yl-1H-imidazol-2-yl)benzamide] results in increased expression of ATP23 mRNA (PMID 27188386)
- [NOG protein co-treated with Valproic Acid co-treated with the compound co-treated with 4-(5-benzo(1,3)dioxol-5-yl-4-pyridin-2-yl-1H-imidazol-2-yl)benzamide] results in increased expression of ATP23 mRNA (PMID 27188386)
- [NOG protein co-treated with entinostat co-treated with the compound co-treated with 4-(5-benzo(1,3)dioxol-5-yl-4-pyridin-2-yl-1H-imidazol-2-yl)benzamide] results in increased expression of ATP2A3 mRNA (PMID 27188386)
- [NOG protein co-treated with Phenylmercuric Acetate co-treated with the compound co-treated with 4-(5-benzo(1,3)dioxol-5-yl-4-pyridin-2-yl-1H-imidazol-2-yl)benzamide] results in decreased expression of ATP2A3 mRNA (PMID 27188386)
- [NOG protein co-treated with entinostat co-treated with the compound co-treated with 4-(5-benzo(1,3)dioxol-5-yl-4-pyridin-2-yl-1H-imidazol-2-yl)benzamide] results in decreased expression of ATP2B1-AS1 mRNA (PMID 27188386)
- [NOG protein co-treated with mercuric bromide co-treated with the compound co-treated with 4-(5-benzo(1,3)dioxol-5-yl-4-pyridin-2-yl-1H-imidazol-2-yl)benzamide] results in decreased expression of ATP2B1-AS1 mRNA (PMID 27188386)
- [NOG protein co-treated with trichostatin A co-treated with the compound co-treated with 4-(5-benzo(1,3)dioxol-5-yl-4-pyridin-2-yl-1H-imidazol-2-yl)benzamide] results in increased expression of ATP2B4 mRNA (PMID 27188386)
- [NOG protein co-treated with Valproic Acid co-treated with the compound co-treated with 4-(5-benzo(1,3)dioxol-5-yl-4-pyridin-2-yl-1H-imidazol-2-yl)benzamide] results in increased expression of ATP2B4 mRNA (PMID 27188386)
- [NOG protein co-treated with entinostat co-treated with the compound co-treated with 4-(5-benzo(1,3)dioxol-5-yl-4-pyridin-2-yl-1H-imidazol-2-yl)benzamide] results in increased expression of ATP2C2 mRNA (PMID 27188386)
- [NOG protein co-treated with Panobinostat co-treated with the compound co-treated with 4-(5-benzo(1,3)dioxol-5-yl-4-pyridin-2-yl-1H-imidazol-2-yl)benzamide] results in increased expression of ATP2C2 mRNA (PMID 27188386)
- [NOG protein co-treated with Valproic Acid co-treated with the compound co-treated with 4-(5-benzo(1,3)dioxol-5-yl-4-pyridin-2-yl-1H-imidazol-2-yl)benzamide] results in increased expression of ATP2C2 mRNA (PMID 27188386)
- [NOG protein co-treated with Phenylmercuric Acetate co-treated with the compound co-treated with 4-(5-benzo(1,3)dioxol-5-yl-4-pyridin-2-yl-1H-imidazol-2-yl)benzamide] results in increased expression of ATP5IF1 mRNA (PMID 27188386)
- [NOG protein co-treated with Valproic Acid co-treated with the compound co-treated with 4-(5-benzo(1,3)dioxol-5-yl-4-pyridin-2-yl-1H-imidazol-2-yl)benzamide] results in increased expression of ATP5MC1 mRNA (PMID 27188386)
- [NOG protein co-treated with Valproic Acid co-treated with the compound co-treated with 4-(5-benzo(1,3)dioxol-5-yl-4-pyridin-2-yl-1H-imidazol-2-yl)benzamide] results in increased expression of ATP5MC3 mRNA (PMID 27188386)
- [NOG protein co-treated with Phenylmercuric Acetate co-treated with the compound co-treated with 4-(5-benzo(1,3)dioxol-5-yl-4-pyridin-2-yl-1H-imidazol-2-yl)benzamide] results in decreased expression of ATP6AP1L mRNA (PMID 27188386)
- [NOG protein co-treated with Valproic Acid co-treated with the compound co-treated with 4-(5-benzo(1,3)dioxol-5-yl-4-pyridin-2-yl-1H-imidazol-2-yl)benzamide] results in decreased expression of ATP6AP1L mRNA (PMID 27188386)
- [NOG protein co-treated with entinostat co-treated with the compound co-treated with 4-(5-benzo(1,3)dioxol-5-yl-4-pyridin-2-yl-1H-imidazol-2-yl)benzamide] results in decreased expression of ATP6V0A2 mRNA (PMID 27188386)
- [NOG protein co-treated with Panobinostat co-treated with the compound co-treated with 4-(5-benzo(1,3)dioxol-5-yl-4-pyridin-2-yl-1H-imidazol-2-yl)benzamide] results in decreased expression of ATP6V0A2 mRNA (PMID 27188386)
- [NOG protein co-treated with Valproic Acid co-treated with the compound co-treated with 4-(5-benzo(1,3)dioxol-5-yl-4-pyridin-2-yl-1H-imidazol-2-yl)benzamide] results in decreased expression of ATP6V0A2 mRNA (PMID 27188386)
- [NOG protein co-treated with Panobinostat co-treated with the compound co-treated with 4-(5-benzo(1,3)dioxol-5-yl-4-pyridin-2-yl-1H-imidazol-2-yl)benzamide] results in increased expression of ATP6V0A4 mRNA (PMID 27188386)
- [NOG protein co-treated with Valproic Acid co-treated with the compound co-treated with 4-(5-benzo(1,3)dioxol-5-yl-4-pyridin-2-yl-1H-imidazol-2-yl)benzamide] results in increased expression of ATP6V0A4 mRNA (PMID 27188386)
- [NOG protein co-treated with Valproic Acid co-treated with the compound co-treated with 4-(5-benzo(1,3)dioxol-5-yl-4-pyridin-2-yl-1H-imidazol-2-yl)benzamide] results in increased expression of ATP6V0D1 mRNA (PMID 27188386)
- [NOG protein co-treated with Panobinostat co-treated with the compound co-treated with 4-(5-benzo(1,3)dioxol-5-yl-4-pyridin-2-yl-1H-imidazol-2-yl)benzamide] results in increased expression of ATP6V0D2 mRNA (PMID 27188386)
- [NOG protein co-treated with trichostatin A co-treated with the compound co-treated with 4-(5-benzo(1,3)dioxol-5-yl-4-pyridin-2-yl-1H-imidazol-2-yl)benzamide] results in increased expression of ATP6V0D2 mRNA (PMID 27188386)
- [NOG protein co-treated with Valproic Acid co-treated with the compound co-treated with 4-(5-benzo(1,3)dioxol-5-yl-4-pyridin-2-yl-1H-imidazol-2-yl)benzamide] results in increased expression of ATP6V0D2 mRNA (PMID 27188386)
- [NOG protein co-treated with Valproic Acid co-treated with the compound co-treated with 4-(5-benzo(1,3)dioxol-5-yl-4-pyridin-2-yl-1H-imidazol-2-yl)benzamide] results in increased expression of ATP6V0E2 mRNA (PMID 27188386)
- [NOG protein co-treated with mercuric bromide co-treated with the compound co-treated with 4-(5-benzo(1,3)dioxol-5-yl-4-pyridin-2-yl-1H-imidazol-2-yl)benzamide] results in increased expression of ATP6V1C1 mRNA (PMID 27188386)
- [NOG protein co-treated with Valproic Acid co-treated with the compound co-treated with 4-(5-benzo(1,3)dioxol-5-yl-4-pyridin-2-yl-1H-imidazol-2-yl)benzamide] results in increased expression of ATP6V1C1 mRNA (PMID 27188386)
- [NOG protein co-treated with Valproic Acid co-treated with the compound co-treated with 4-(5-benzo(1,3)dioxol-5-yl-4-pyridin-2-yl-1H-imidazol-2-yl)benzamide] results in increased expression of ATP6V1C2 mRNA (PMID 27188386)
- [NOG protein co-treated with entinostat co-treated with the compound co-treated with 4-(5-benzo(1,3)dioxol-5-yl-4-pyridin-2-yl-1H-imidazol-2-yl)benzamide] results in decreased expression of ATP7A mRNA (PMID 27188386)
- [NOG protein co-treated with Phenylmercuric Acetate co-treated with the compound co-treated with 4-(5-benzo(1,3)dioxol-5-yl-4-pyridin-2-yl-1H-imidazol-2-yl)benzamide] results in increased expression of ATP7B mRNA (PMID 27188386)
- [NOG protein co-treated with mercuric bromide co-treated with the compound co-treated with 4-(5-benzo(1,3)dioxol-5-yl-4-pyridin-2-yl-1H-imidazol-2-yl)benzamide] results in decreased expression of ATP8A1 mRNA (PMID 27188386)
- [NOG protein co-treated with p-Chloromercuribenzoic Acid co-treated with the compound co-treated with 4-(5-benzo(1,3)dioxol-5-yl-4-pyridin-2-yl-1H-imidazol-2-yl)benzamide] results in decreased expression of ATP8A1 mRNA (PMID 27188386)
- [NOG protein co-treated with Phenylmercuric Acetate co-treated with the compound co-treated with 4-(5-benzo(1,3)dioxol-5-yl-4-pyridin-2-yl-1H-imidazol-2-yl)benzamide] results in decreased expression of ATP8A1 mRNA (PMID 27188386)
- [NOG protein co-treated with belinostat co-treated with the compound co-treated with 4-(5-benzo(1,3)dioxol-5-yl-4-pyridin-2-yl-1H-imidazol-2-yl)benzamide] results in increased expression of ATP8B1 mRNA (PMID 27188386)
- [NOG protein co-treated with entinostat co-treated with the compound co-treated with 4-(5-benzo(1,3)dioxol-5-yl-4-pyridin-2-yl-1H-imidazol-2-yl)benzamide] results in increased expression of ATP8B1 mRNA (PMID 27188386)
- [NOG protein co-treated with mercuric bromide co-treated with the compound co-treated with 4-(5-benzo(1,3)dioxol-5-yl-4-pyridin-2-yl-1H-imidazol-2-yl)benzamide] results in increased expression of ATP8B1 mRNA (PMID 27188386)
- [NOG protein co-treated with Panobinostat co-treated with the compound co-treated with 4-(5-benzo(1,3)dioxol-5-yl-4-pyridin-2-yl-1H-imidazol-2-yl)benzamide] results in increased expression of ATP8B1 mRNA (PMID 27188386)
- [NOG protein co-treated with p-Chloromercuribenzoic Acid co-treated with the compound co-treated with 4-(5-benzo(1,3)dioxol-5-yl-4-pyridin-2-yl-1H-imidazol-2-yl)benzamide] results in increased expression of ATP8B1 mRNA (PMID 27188386)
- [NOG protein co-treated with Phenylmercuric Acetate co-treated with the compound co-treated with 4-(5-benzo(1,3)dioxol-5-yl-4-pyridin-2-yl-1H-imidazol-2-yl)benzamide] results in increased expression of ATP8B1 mRNA (PMID 27188386)
- [NOG protein co-treated with trichostatin A co-treated with the compound co-treated with 4-(5-benzo(1,3)dioxol-5-yl-4-pyridin-2-yl-1H-imidazol-2-yl)benzamide] results in increased expression of ATP8B1 mRNA (PMID 27188386)
- [NOG protein co-treated with Valproic Acid co-treated with the compound co-treated with 4-(5-benzo(1,3)dioxol-5-yl-4-pyridin-2-yl-1H-imidazol-2-yl)benzamide] results in increased expression of ATP8B1 mRNA (PMID 27188386)
- [NOG protein co-treated with Vorinostat co-treated with the compound co-treated with 4-(5-benzo(1,3)dioxol-5-yl-4-pyridin-2-yl-1H-imidazol-2-yl)benzamide] results in increased expression of ATP8B1 mRNA (PMID 27188386)
- [NOG protein co-treated with entinostat co-treated with the compound co-treated with 4-(5-benzo(1,3)dioxol-5-yl-4-pyridin-2-yl-1H-imidazol-2-yl)benzamide] results in increased expression of ATP8B3 mRNA (PMID 27188386)
- [NOG protein co-treated with Panobinostat co-treated with the compound co-treated with 4-(5-benzo(1,3)dioxol-5-yl-4-pyridin-2-yl-1H-imidazol-2-yl)benzamide] results in increased expression of ATP8B3 mRNA (PMID 27188386)
- [NOG protein co-treated with Valproic Acid co-treated with the compound co-treated with 4-(5-benzo(1,3)dioxol-5-yl-4-pyridin-2-yl-1H-imidazol-2-yl)benzamide] results in increased expression of ATP8B3 mRNA (PMID 27188386)
- [NOG protein co-treated with Vorinostat co-treated with the compound co-treated with 4-(5-benzo(1,3)dioxol-5-yl-4-pyridin-2-yl-1H-imidazol-2-yl)benzamide] results in decreased expression of ATP8B4 mRNA (PMID 27188386)
- [NOG protein co-treated with Panobinostat co-treated with the compound co-treated with 4-(5-benzo(1,3)dioxol-5-yl-4-pyridin-2-yl-1H-imidazol-2-yl)benzamide] results in decreased expression of ATP9A mRNA (PMID 27188386)
- [NOG protein co-treated with Phenylmercuric Acetate co-treated with the compound co-treated with 4-(5-benzo(1,3)dioxol-5-yl-4-pyridin-2-yl-1H-imidazol-2-yl)benzamide] results in decreased expression of ATP9A mRNA (PMID 27188386)
- [NOG protein co-treated with trichostatin A co-treated with the compound co-treated with 4-(5-benzo(1,3)dioxol-5-yl-4-pyridin-2-yl-1H-imidazol-2-yl)benzamide] results in decreased expression of ATP9A mRNA (PMID 27188386)
- [NOG protein co-treated with Valproic Acid co-treated with the compound co-treated with 4-(5-benzo(1,3)dioxol-5-yl-4-pyridin-2-yl-1H-imidazol-2-yl)benzamide] results in decreased expression of ATP9A mRNA (PMID 27188386)
- [NOG protein co-treated with Vorinostat co-treated with the compound co-treated with 4-(5-benzo(1,3)dioxol-5-yl-4-pyridin-2-yl-1H-imidazol-2-yl)benzamide] results in decreased expression of ATP9A mRNA (PMID 27188386)
- [NOG protein co-treated with Valproic Acid co-treated with the compound co-treated with 4-(5-benzo(1,3)dioxol-5-yl-4-pyridin-2-yl-1H-imidazol-2-yl)benzamide] results in increased expression of ATRNL1 mRNA (PMID 27188386)
- [NOG protein co-treated with trichostatin A co-treated with the compound co-treated with 4-(5-benzo(1,3)dioxol-5-yl-4-pyridin-2-yl-1H-imidazol-2-yl)benzamide] results in decreased expression of ATRX mRNA (PMID 27188386)
- [NOG protein co-treated with Phenylmercuric Acetate co-treated with the compound co-treated with 4-(5-benzo(1,3)dioxol-5-yl-4-pyridin-2-yl-1H-imidazol-2-yl)benzamide] results in increased expression of ATXN1 mRNA (PMID 27188386)
- [NOG protein co-treated with Valproic Acid co-treated with the compound co-treated with 4-(5-benzo(1,3)dioxol-5-yl-4-pyridin-2-yl-1H-imidazol-2-yl)benzamide] results in increased expression of ATXN1 mRNA (PMID 27188386)
- [NOG protein co-treated with p-Chloromercuribenzoic Acid co-treated with the compound co-treated with 4-(5-benzo(1,3)dioxol-5-yl-4-pyridin-2-yl-1H-imidazol-2-yl)benzamide] results in increased expression of ATXN2L mRNA (PMID 27188386)
- [NOG protein co-treated with Phenylmercuric Acetate co-treated with the compound co-treated with 4-(5-benzo(1,3)dioxol-5-yl-4-pyridin-2-yl-1H-imidazol-2-yl)benzamide] results in decreased expression of ATXN3 mRNA (PMID 27188386)
- [NOG protein co-treated with Valproic Acid co-treated with the compound co-treated with 4-(5-benzo(1,3)dioxol-5-yl-4-pyridin-2-yl-1H-imidazol-2-yl)benzamide] results in decreased expression of ATXN3 mRNA (PMID 27188386)
- [NOG protein co-treated with trichostatin A co-treated with the compound co-treated with 4-(5-benzo(1,3)dioxol-5-yl-4-pyridin-2-yl-1H-imidazol-2-yl)benzamide] results in decreased expression of ATXN7 mRNA (PMID 27188386)
- [NOG protein co-treated with Valproic Acid co-treated with the compound co-treated with 4-(5-benzo(1,3)dioxol-5-yl-4-pyridin-2-yl-1H-imidazol-2-yl)benzamide] results in decreased expression of ATXN7 mRNA (PMID 27188386)
- [NOG protein co-treated with Vorinostat co-treated with the compound co-treated with 4-(5-benzo(1,3)dioxol-5-yl-4-pyridin-2-yl-1H-imidazol-2-yl)benzamide] results in increased expression of ATXN7L1 mRNA (PMID 27188386)
- [NOG protein co-treated with p-Chloromercuribenzoic Acid co-treated with the compound co-treated with 4-(5-benzo(1,3)dioxol-5-yl-4-pyridin-2-yl-1H-imidazol-2-yl)benzamide] results in decreased expression of AURKA mRNA (PMID 27188386)
- [NOG protein co-treated with Phenylmercuric Acetate co-treated with the compound co-treated with 4-(5-benzo(1,3)dioxol-5-yl-4-pyridin-2-yl-1H-imidazol-2-yl)benzamide] results in decreased expression of AURKA mRNA (PMID 27188386)
- [NOG protein co-treated with Phenylmercuric Acetate co-treated with the compound co-treated with 4-(5-benzo(1,3)dioxol-5-yl-4-pyridin-2-yl-1H-imidazol-2-yl)benzamide] results in decreased expression of AURKC mRNA (PMID 27188386)
- [NOG protein co-treated with Phenylmercuric Acetate co-treated with the compound co-treated with 4-(5-benzo(1,3)dioxol-5-yl-4-pyridin-2-yl-1H-imidazol-2-yl)benzamide] results in decreased expression of AUTS2 mRNA (PMID 27188386)
- [NOG protein co-treated with Panobinostat co-treated with the compound co-treated with 4-(5-benzo(1,3)dioxol-5-yl-4-pyridin-2-yl-1H-imidazol-2-yl)benzamide] results in increased expression of AXIN2 mRNA (PMID 27188386)
- [NOG protein co-treated with trichostatin A co-treated with the compound co-treated with 4-(5-benzo(1,3)dioxol-5-yl-4-pyridin-2-yl-1H-imidazol-2-yl)benzamide] results in increased expression of AXIN2 mRNA (PMID 27188386)
- [NOG protein co-treated with Vorinostat co-treated with the compound co-treated with 4-(5-benzo(1,3)dioxol-5-yl-4-pyridin-2-yl-1H-imidazol-2-yl)benzamide] results in increased expression of AXIN2 mRNA (PMID 27188386)
- [NOG protein co-treated with Valproic Acid co-treated with the compound co-treated with 4-(5-benzo(1,3)dioxol-5-yl-4-pyridin-2-yl-1H-imidazol-2-yl)benzamide] results in decreased expression of AXL mRNA (PMID 27188386)
- [NOG protein co-treated with Phenylmercuric Acetate co-treated with the compound co-treated with 4-(5-benzo(1,3)dioxol-5-yl-4-pyridin-2-yl-1H-imidazol-2-yl)benzamide] results in increased expression of B2M mRNA (PMID 27188386)
- [NOG protein co-treated with trichostatin A co-treated with the compound co-treated with 4-(5-benzo(1,3)dioxol-5-yl-4-pyridin-2-yl-1H-imidazol-2-yl)benzamide] results in increased expression of B2M mRNA (PMID 27188386)
- [NOG protein co-treated with Valproic Acid co-treated with the compound co-treated with 4-(5-benzo(1,3)dioxol-5-yl-4-pyridin-2-yl-1H-imidazol-2-yl)benzamide] results in increased expression of B2M mRNA (PMID 27188386)
- [NOG protein co-treated with entinostat co-treated with the compound co-treated with 4-(5-benzo(1,3)dioxol-5-yl-4-pyridin-2-yl-1H-imidazol-2-yl)benzamide] results in decreased expression of B3GALNT1 mRNA (PMID 27188386)
- [NOG protein co-treated with Phenylmercuric Acetate co-treated with the compound co-treated with 4-(5-benzo(1,3)dioxol-5-yl-4-pyridin-2-yl-1H-imidazol-2-yl)benzamide] results in increased expression of B3GALNT1 mRNA (PMID 27188386)
- [NOG protein co-treated with trichostatin A co-treated with the compound co-treated with 4-(5-benzo(1,3)dioxol-5-yl-4-pyridin-2-yl-1H-imidazol-2-yl)benzamide] results in decreased expression of B3GALNT1 mRNA (PMID 27188386)
- [NOG protein co-treated with entinostat co-treated with the compound co-treated with 4-(5-benzo(1,3)dioxol-5-yl-4-pyridin-2-yl-1H-imidazol-2-yl)benzamide] results in increased expression of B3GALT5-AS1 mRNA (PMID 27188386)
- [NOG protein co-treated with Phenylmercuric Acetate co-treated with the compound co-treated with 4-(5-benzo(1,3)dioxol-5-yl-4-pyridin-2-yl-1H-imidazol-2-yl)benzamide] results in decreased expression of B3GAT1 mRNA (PMID 27188386)
- [NOG protein co-treated with Phenylmercuric Acetate co-treated with the compound co-treated with 4-(5-benzo(1,3)dioxol-5-yl-4-pyridin-2-yl-1H-imidazol-2-yl)benzamide] results in decreased expression of B3GAT2 mRNA (PMID 27188386)
- [NOG protein co-treated with Valproic Acid co-treated with the compound co-treated with 4-(5-benzo(1,3)dioxol-5-yl-4-pyridin-2-yl-1H-imidazol-2-yl)benzamide] results in increased expression of B3GAT2 mRNA (PMID 27188386)
- [NOG protein co-treated with Phenylmercuric Acetate co-treated with the compound co-treated with 4-(5-benzo(1,3)dioxol-5-yl-4-pyridin-2-yl-1H-imidazol-2-yl)benzamide] results in decreased expression of B3GLCT mRNA (PMID 27188386)
- [NOG protein co-treated with trichostatin A co-treated with the compound co-treated with 4-(5-benzo(1,3)dioxol-5-yl-4-pyridin-2-yl-1H-imidazol-2-yl)benzamide] results in increased expression of B3GNT2 mRNA (PMID 27188386)
- [NOG protein co-treated with belinostat co-treated with the compound co-treated with 4-(5-benzo(1,3)dioxol-5-yl-4-pyridin-2-yl-1H-imidazol-2-yl)benzamide] results in decreased expression of B3GNT5 mRNA (PMID 27188386)
- [NOG protein co-treated with entinostat co-treated with the compound co-treated with 4-(5-benzo(1,3)dioxol-5-yl-4-pyridin-2-yl-1H-imidazol-2-yl)benzamide] results in decreased expression of B3GNT5 mRNA (PMID 27188386)
- [NOG protein co-treated with entinostat co-treated with the compound co-treated with 4-(5-benzo(1,3)dioxol-5-yl-4-pyridin-2-yl-1H-imidazol-2-yl)benzamide] results in increased expression of B3GNT7 mRNA (PMID 27188386)
- [NOG protein co-treated with Panobinostat co-treated with the compound co-treated with 4-(5-benzo(1,3)dioxol-5-yl-4-pyridin-2-yl-1H-imidazol-2-yl)benzamide] results in increased expression of B3GNT7 mRNA (PMID 27188386)
- [NOG protein co-treated with Valproic Acid co-treated with the compound co-treated with 4-(5-benzo(1,3)dioxol-5-yl-4-pyridin-2-yl-1H-imidazol-2-yl)benzamide] results in increased expression of B3GNT7 mRNA (PMID 27188386)
- [NOG protein co-treated with Valproic Acid co-treated with the compound co-treated with 4-(5-benzo(1,3)dioxol-5-yl-4-pyridin-2-yl-1H-imidazol-2-yl)benzamide] results in decreased expression of B3GNT8 mRNA (PMID 27188386)
- [NOG protein co-treated with Phenylmercuric Acetate co-treated with the compound co-treated with 4-(5-benzo(1,3)dioxol-5-yl-4-pyridin-2-yl-1H-imidazol-2-yl)benzamide] results in increased expression of B4GALT1 mRNA (PMID 27188386)
- [NOG protein co-treated with Valproic Acid co-treated with the compound co-treated with 4-(5-benzo(1,3)dioxol-5-yl-4-pyridin-2-yl-1H-imidazol-2-yl)benzamide] results in increased expression of B4GALT1 mRNA (PMID 27188386)
- [NOG protein co-treated with Phenylmercuric Acetate co-treated with the compound co-treated with 4-(5-benzo(1,3)dioxol-5-yl-4-pyridin-2-yl-1H-imidazol-2-yl)benzamide] results in decreased expression of B4GALT4 mRNA (PMID 27188386)
- [NOG protein co-treated with trichostatin A co-treated with the compound co-treated with 4-(5-benzo(1,3)dioxol-5-yl-4-pyridin-2-yl-1H-imidazol-2-yl)benzamide] results in decreased expression of B4GALT4 mRNA (PMID 27188386)
- [NOG protein co-treated with Valproic Acid co-treated with the compound co-treated with 4-(5-benzo(1,3)dioxol-5-yl-4-pyridin-2-yl-1H-imidazol-2-yl)benzamide] results in decreased expression of B4GALT4 mRNA (PMID 27188386)
- [NOG protein co-treated with mercuric bromide co-treated with the compound co-treated with 4-(5-benzo(1,3)dioxol-5-yl-4-pyridin-2-yl-1H-imidazol-2-yl)benzamide] results in decreased expression of B9D1 mRNA (PMID 27188386)
- [NOG protein co-treated with p-Chloromercuribenzoic Acid co-treated with the compound co-treated with 4-(5-benzo(1,3)dioxol-5-yl-4-pyridin-2-yl-1H-imidazol-2-yl)benzamide] results in decreased expression of B9D1 mRNA (PMID 27188386)
- [NOG protein co-treated with Phenylmercuric Acetate co-treated with the compound co-treated with 4-(5-benzo(1,3)dioxol-5-yl-4-pyridin-2-yl-1H-imidazol-2-yl)benzamide] results in decreased expression of B9D1 mRNA (PMID 27188386)
- [NOG protein co-treated with entinostat co-treated with the compound co-treated with 4-(5-benzo(1,3)dioxol-5-yl-4-pyridin-2-yl-1H-imidazol-2-yl)benzamide] results in decreased expression of BAALC mRNA (PMID 27188386)
- [NOG protein co-treated with trichostatin A co-treated with the compound co-treated with 4-(5-benzo(1,3)dioxol-5-yl-4-pyridin-2-yl-1H-imidazol-2-yl)benzamide] results in decreased expression of BAALC mRNA (PMID 27188386)
- [NOG protein co-treated with Valproic Acid co-treated with the compound co-treated with 4-(5-benzo(1,3)dioxol-5-yl-4-pyridin-2-yl-1H-imidazol-2-yl)benzamide] results in decreased expression of BACC1 mRNA (PMID 27188386)
- [NOG protein co-treated with entinostat co-treated with the compound co-treated with 4-(5-benzo(1,3)dioxol-5-yl-4-pyridin-2-yl-1H-imidazol-2-yl)benzamide] results in decreased expression of BACE1 mRNA (PMID 27188386)
- [NOG protein co-treated with Phenylmercuric Acetate co-treated with the compound co-treated with 4-(5-benzo(1,3)dioxol-5-yl-4-pyridin-2-yl-1H-imidazol-2-yl)benzamide] results in increased expression of BACE1 mRNA (PMID 27188386)
- [NOG protein co-treated with Valproic Acid co-treated with the compound co-treated with 4-(5-benzo(1,3)dioxol-5-yl-4-pyridin-2-yl-1H-imidazol-2-yl)benzamide] results in increased expression of BACE1 mRNA (PMID 27188386)
- [NOG protein co-treated with entinostat co-treated with the compound co-treated with 4-(5-benzo(1,3)dioxol-5-yl-4-pyridin-2-yl-1H-imidazol-2-yl)benzamide] results in increased expression of BACE2 mRNA (PMID 27188386)
- [NOG protein co-treated with Panobinostat co-treated with the compound co-treated with 4-(5-benzo(1,3)dioxol-5-yl-4-pyridin-2-yl-1H-imidazol-2-yl)benzamide] results in increased expression of BACE2 mRNA (PMID 27188386)
- [NOG protein co-treated with Phenylmercuric Acetate co-treated with the compound co-treated with 4-(5-benzo(1,3)dioxol-5-yl-4-pyridin-2-yl-1H-imidazol-2-yl)benzamide] results in increased expression of BACE2 mRNA (PMID 27188386)

Compound: dorsomorphin (MeSH C516138)
